Complex: HicAB toxin-antitoxin complex
Organism: Escherichia coli K-12
Complex Portal accession: CPX-4119
Also called: hicBA complex

Type II toxin-antitoxin (TA) system formed by the toxin (hicA), and the antitoxin (hicB). TA systems act as effectors of dormancy and persistence, with the toxin causing growth arrest by interfering with a vital cellular process, such as transcription, translation or DNA replication, and the cognate antitoxin neutralizing the toxin activity during normal growth conditions. hicA is a probable translation-independent mRNA interferase. Under conditions of stress the antitoxins are selectively degraded by cellular proteases such as Lon (P0A9M0) and ClpXP (CPX-3176), leaving the toxins to exert their effects which result in growth arrest and cell dormancy. Both the antitoxin and, in most cases, the TA complex bind the TA promoter to repress transcription, with TA complexes repressing transcription more efficiently than the antitoxins alone by increasing the co-operativity of antitoxin binding to operators.

Gene Ontology: cis-regulatory region sequence-specific DNA binding (GO:0000987); regulation of transcription, DNA-templated (GO:0006355); regulation of growth (GO:0040008); toxin-antitoxin complex (GO:0110001); sequence-specific DNA binding (GO:0043565)

Components:
- hicB (Antitoxin HicB, UniProt P67697)
- hicA (Probable mRNA interferase toxin HicA, UniProt P76106)

Evidence: biological system reconstruction evidence based on inference from background scientific knowledge used in manual assertion (ECO:0005547)
References: PMID 26991085, PMID 28420090, PMID 27409636